ACSS2 (acyl-CoA synthetase short chain family member 2)
Homo sapiens, PhosphoSitePlus regulatory sites

Protein type: Carbohydrate Metabolism - glycolysis and gluconeogenesis; Carbohydrate Metabolism - propanoate; Carbohydrate Metabolism - pyruvate; EC 6.2.1.1; Ligase
UniProt: Q9NR19

Modified sites with a known effect (2):
- S267 phosphorylation: MGDSTSQsPPIKRSC | domain AMP-binding | function: protein stabilization | process: carcinogenesis, induced; cell growth, induced | note: inhibits polyubiquitination | PMID 35190642
- S659 phosphorylation: PGLPKTRsGKIMRRV | domain AMP-binding_C | function: molecular association, regulation; intracellular localization | process: autophagy, induced; transcription, induced | protein binding: KPNA5 (induced) | note: nuclear translocation | PMID 28552616; 28820290; 38332049
